Regulator: FHOD1 (formin homology 2 domain containing 1)
Species: Homo sapiens
Database: CollecTRI2
Regulator class: candidate transcription cofactor
Content: signed links from curated resources and from text mining of abstracts (ExTRI2); counts in brackets are statements of an increase or a decrease

Activated targets (1):
- SRF (serum response factor): ExTRI2; PMID 22144583

Repressed targets (2):
- FOS (Fos proto-oncogene, AP-1 transcription factor subunit): ExTRI2; PMID 11590143
- HSPB1 (heat shock protein family B (small) member 1): ExTRI2; PMID 37211949

Targets with no sign in the literature, given a positive sign by the database's default rules (1):
- VIM (vimentin): ExTRI2; PMID 33447082
